Organism: Escherichia coli O9:H4 (strain HS)

Member: N-acetylmuramic acid 6-phosphate etherase, gene murQ (EcHS_A2564), UniProt A8A2S5, EC 4.2.1.126
  N-acetyl-D-muramate 6-phosphate + H2O = N-acetyl-D-glucosamine 6-phosphate + (R)-lactate [RHEA:26410]
  Evidence for the pathway: by sequence model
Regulator: HTH-type transcriptional regulator MurR, gene murR (EcHS_A2563), UniProt A8A2S4
  Function: Represses the expression of the murPQ operon involved in the uptake and degradation of N-acetylmuramic acid (MurNAc). Binds to two adjacent inverted repeats within the operator region. MurNAc 6-phosphate, the substrate of MurQ, is the specific inducer that weakens binding of MurR to the operator.

Pathway: N-acetylmuramate degradation (amino-sugar metabolism) in Escherichia coli O9:H4 (strain HS).
